MNXR204701: reaction in the MetaNetX namespace

Reaction: 2-ethylpropanedioyl-CoA (MNXM1554698) + H2O (WATER) = 6 H(+) (MNXM1) + ethylmalonate(2-) (MNXM52829) + CoA (MNXM727276)
Mass and charge balanced.
Compounds:
- 2-ethylpropanedioyl-CoA (MNXM1554698; hmdb:HMDB0301613), C26H42N7O19P3S, charge 0, SMILES CCC(C(=O)O)C(=O)SCCNC(=O)CCNC(=O)C(O)C(C)(C)COP(=O)(O)OP(=O)(O)OCC1OC(N2C=NC3=C(N)N=CN=C32)C(O)C1OP(=O)(O)O
- H2O (WATER; mnx:WATER), H2O, charge 0, SMILES [H]O[H]
- H(+) (MNXM1; mnx:PROTON), H, charge 1, SMILES [H+]
- ethylmalonate(2-) (MNXM52829; chebi:132939), C5H6O4, charge -2, SMILES CCC(C(=O)[O-])C(=O)[O-]
- CoA (MNXM727276; chebi:57287), C21H32N7O16P3S, charge -4, SMILES CC(C)(COP(=O)([O-])OP(=O)([O-])OC[C@H]1O[C@@H](N2C=NC3=C2N=CN=C3N)[C@H](O)[C@@H]1OP(=O)([O-])[O-])[C@@H](O)C(=O)NCCC(=O)NCCS

The same reaction in each source database:
- VMH ETHMALACc: Water + Ethylmalonyl Coenzyme A => h + Coenzyme A + Ethylmalonic Acid
